Pathway: prephenate biosynthesis
Organism: Mycobacterium tuberculosis (strain ATCC 25618 / H37Rv)

Class: Metabolic intermediate biosynthesis

Sub-pathway: prephenate from chorismate
Step 1 of 1: Intracellular chorismate mutase, gene Rv0948c, UniProt P9WIC1, EC 5.4.99.5
  chorismate = prephenate [RHEA:13897] PMID:15737998, PMID:18727669, PMID:19556970
  Regulation: The formation of the complex with AroG activates the chorismate mutase activity by more than two orders of magnitude to a catalytic efficiency (kcat/Km) typical for chorismate mutase. This activation is primarily caused by a more than 30-fold-decreased Km value, but also by a four-fold increase in kcat. The activity of the complex is inhibited by phenylalanine and tyrosine by about 70 and 40%, respectively.
  Location: Cytoplasm
  Function: Catalyzes the Claisen rearrangement of chorismate to prephenate. Probably involved in the aromatic amino acid biosynthesis.
  Evidence for the pathway: experimental (PMID:15737998, PMID:18727669, PMID:19556970)
Step 1 of 1: Secreted chorismate mutase, gene Rv1885c, UniProt P9WIB9, EC 5.4.99.5
  chorismate => prephenate [RHEA:13897] PMID:15654876, PMID:15737998
  Regulation: Tyrosine, phenylalanine, and tryptophan moderately enhance chorismate mutase activity at low concentrations, but allosterically inhibit the enzyme at higher concentrations.
  Location: Secreted
  Evidence for the pathway: curator inference
